Metabolic Pathway of RFC
Development and Characterization of Curcumin Loaded PEGylated Niosomal Nanoparticles: Potential Anti-Cancer Effect on Breast Cancer Cells through RFC Gene Expression. Neda Iranpoor, et al. Asian Pac J Cancer Prev. 2025;26(3). PMC12174527, F2

Metabolic Pathway of RFC. Reduced Folate enters the cell through the RFC carrier and is converted to DHF and THF by the DHFR enzyme. Then, THF proceeds in two ways. It was first converted to methylene THF with SHMT1, which is also very important in the production of DNA synthesis precursors. By MTHFR enzyme, methylene THF is converted into CHO – THF and DHF. In the second path, THF enters into the mitochondria where it is converted into Format by the enzyme SHMT2 this pathway is known as one-carbon metabolism. DHF: dihydrofolate; DHFR: dihydrofolate reductase; THF: tetrahydrofolate; MTHFR, methylenetetrahydrofolate reductase; SHMT1/2, serine hydroxymethyl transferase; MTHFD1, methylenetetrahydrofolate dehydrogenase 1

Text mining of the figure suggests these Homo sapiens genes: DHFR, MTHFD1, MTHFR, SHMT1, SHMT2
